Pathway figure: Induced regulatory T cells in inhibitory microenvironments created by cancer
Paper: Induced regulatory T cells in inhibitory microenvironments created by cancer. Theresa L Whiteside. Expert Opin Biol Ther. ;14(10):1411-1425. PMC4367126, Figure 1
Candidate Homo sapiens genes, from OCR of the figure and alias matching: ADO, CD4, FOXP3, MT-CO2, LAP, NRP1, PDC, LAG3, SEMA4A

Caption: Shown are: (1) ADO-PGE2pathway; (2) the neuropilin1-semaphorin4a pathway; (3) the TGF-β pathway; and (4) the IL-2/IL-2R pathway. Cooperation between these pathways might lead to upregulation of immune-suppressive molecules (e.g., TIM3, PD-1, CTLA-4, LAG-3, CD39, CD73, LAP/GARP) on iTregs. Consumption of IL-2 by iTregs deprives tumor effector cell of growth factors inducing apoptosis. A ligand for NRP1, sema-4a, is expressed on lymphocytes and p-DC as well as tissue cells.ADO: Adenosine; GARP: Glycoprotein A repetitions predominant; LAP: Latency-associated peptide; NRP1: Neuropilin 1; p-DC: plasmacytoid dendritic cells; PD-1: Programmed cell death; PGE2: Prostaglandin E2; sema-4a: Semaphorin-4a; Teff: Tumor effector cell; TME: Tumor microenvironment.
